2 reactions in ModelSEED biochemistry, ordered through shared intermediates.

1. RXN-10709.c (rxn21074): NADPH + H+ + Ferulaldehyde => NADP + dihydroconiferyl aldehyde. dG'0 -13.9 +/- 0.4 kcal/mol (eQuilibrator)
2. RXN-10710.c (rxn21075): NADPH + H+ + dihydroconiferyl aldehyde <=> NADP + Dihydroconiferyl alcohol. dG'0 -6.9 +/- 0.3 kcal/mol (eQuilibrator)

Name of this MetaCyc pathway: dihydroconiferyl alcohol biosynthesis
Classes: Lignin Biosynthesis; Phenylpropanoid Derivative Biosynthesis; Secondary Metabolite Biosynthesis